AHSP
Type: protein
Organism: Homo sapiens
Identifier: Q9NZD4
Protein name: Alpha-hemoglobin-stabilizing protein

Curated causal relations that act on it:
1. HBA1 (Hemoglobin subunit alpha) down-regulates the activity of AHSP (indirect).
  Evidence (PMID 2545495; Homo sapiens; Regulation): EDRF is rapidly inactivated by hemoglobin and superoxide.
2. HBB (Hemoglobin subunit beta) down-regulates the activity of AHSP (indirect).
  Evidence (PMID 2545495; Homo sapiens; Regulation): EDRF is rapidly inactivated by hemoglobin and superoxide.